a neolactoside nLc4Cer(d18:1(4E)) + GDP-beta-L-fucose = a neolactoside III(3)-alpha-Fuc-nLc4Cer(d18:1(4E)) + GDP + H(+)
Rhea reaction RHEA:48332

Left side:
- a neolactoside nLc4Cer(d18:1(4E)) [β-D-galactosyl-(1→4)-N-acetyl-β-D-glucosaminyl-(1→3)-β-D-galactosyl-(1→4)-β-D-glucosylceramide]: CHEBI:17006; formula C45H79N2O23R, charge 0; SMILES [1*]C(=O)N[C@@H](CO[C@@H]1O[C@H](CO)[C@@H](O[C@@H]2O[C@H](CO)[C@H](O)[C@H](O[C@@H]3O[C@H](CO)[C@@H](O[C@@H]4O[C@H](CO)[C@H](O)[C@H](O)[C@H]4O)[C@H](O)[C@H]3NC(C)=O)[C@H]2O)[C@H](O)[C@H]1O)[C@H](O)/C=C/CCCCCCCCCCCCC
- GDP-beta-L-fucose [GDP-β-L-fucose(2−)]: CHEBI:57273; formula C16H23N5O15P2, charge -2; SMILES C[C@@H]1O[C@H](OP(=O)([O-])OP(=O)([O-])OC[C@H]2O[C@@H](n3cnc4c(=O)[nH]c(N)nc43)[C@H](O)[C@@H]2O)[C@@H](O)[C@H](O)[C@@H]1O
Right side:
- a neolactoside III(3)-alpha-Fuc-nLc4Cer(d18:1(4E)) [α-L-Fucp-(1→3)-[β-D-Galp-(1→4)]-β-D-GlcpNAc-(1→3)-β-D-Galp-(1→4)-β-D-Glcp-(1↔1')-Cer]: CHEBI:77240; formula C51H89N2O27R, charge 0; SMILES *C(=O)N[C@@H](CO[C@@H]1O[C@H](CO)[C@@H](O[C@@H]2O[C@H](CO)[C@H](O)[C@H](O[C@@H]3O[C@H](CO)[C@@H](O[C@@H]4O[C@H](CO)[C@H](O)[C@H](O)[C@H]4O)[C@H](O[C@@H]4O[C@@H](C)[C@@H](O)[C@@H](O)[C@@H]4O)[C@H]3NC(C)=O)[C@H]2O)[C@H](O)[C@H]1O)[C@H](O)/C=C/CCCCCCCCCCCCC
- GDP [GDP(3−)]: CHEBI:58189; formula C10H12N5O11P2, charge -3; SMILES Nc1nc2c(ncn2[C@@H]2O[C@H](COP(=O)([O-])OP(=O)([O-])[O-])[C@@H](O)[C@H]2O)c(=O)[nH]1
- H(+) [hydron]: CHEBI:15378; formula H, charge 1; SMILES [H+]
Reaction SMILES (left to right): [1*]C(=O)N[C@@H](CO[C@@H]1O[C@H](CO)[C@@H](O[C@@H]2O[C@H](CO)[C@H](O)[C@H](O[C@@H]3O[C@H](CO)[C@@H](O[C@@H]4O[C@H](CO)[C@H](O)[C@H](O)[C@H]4O)[C@H](O)[C@H]3NC(C)=O)[C@H]2O)[C@H](O)[C@H]1O)[C@H](O)/C=C/CCCCCCCCCCCCC.C[C@@H]1O[C@H](OP(=O)([O-])OP(=O)([O-])OC[C@H]2O[C@@H](N3/C=N\C4=C3N=C(N)NC4=O)[C@H](O)[C@@H]2O)[C@@H](O)[C@H](O)[C@@H]1O>>*C(=O)N[C@@H](CO[C@@H]1O[C@H](CO)[C@@H](O[C@@H]2O[C@H](CO)[C@H](O)[C@H](O[C@@H]3O[C@H](CO)[C@@H](O[C@@H]4O[C@H](CO)[C@H](O)[C@H](O)[C@H]4O)[C@H](O[C@@H]4O[C@@H](C)[C@@H](O)[C@@H](O)[C@@H]4O)[C@H]3NC(C)=O)[C@H]2O)[C@H](O)[C@H]1O)[C@H](O)/C=C/CCCCCCCCCCCCC.NC1=NC2=C(N=CN2[C@@H]2O[C@H](COP(=O)([O-])OP(=O)([O-])[O-])[C@@H](O)[C@H]2O)C(=O)N1.[H+]
Status: approved, chemically balanced.
Specific form of: a neolactoside nLc4Cer + GDP-beta-L-fucose = a neolactoside III(3)-alpha-Fuc-nLc4Cer + GDP + H(+) (RHEA:48376)

Enzymes curated in Swiss-Prot (5 proteins, 5 organisms):
- Homo sapiens (Human): FUT5, 4-galactosyl-N-acetylglucosaminide 3-alpha-L-fucosyltransferase FUT5 (Q11128; physiological direction left-to-right; experimental; PMID:7721776)
- Gorilla gorilla gorilla (Western lowland gorilla): FUT5, 4-galactosyl-N-acetylglucosaminide 3-alpha-L-fucosyltransferase FUT5 (Q8HYJ7; physiological direction left-to-right; by similarity)
- Hylobates lar (Lar gibbon) (White-handed gibbon): FUT5, 4-galactosyl-N-acetylglucosaminide 3-alpha-L-fucosyltransferase FUT5 (Q8HYJ3; physiological direction left-to-right; by similarity)
- Pan troglodytes (Chimpanzee): FUT5, 4-galactosyl-N-acetylglucosaminide 3-alpha-L-fucosyltransferase FUT5 (P56433; physiological direction left-to-right; by similarity)
- Pongo pygmaeus (Bornean orangutan): FUT5, 4-galactosyl-N-acetylglucosaminide 3-alpha-L-fucosyltransferase FUT5 (Q8HYJ4; physiological direction left-to-right; by similarity)

Literature: PMID:7721776
